Caption: The IAA biosynthetic pathway identified in this study (in boldface type) and the analogous pathway identified in U. maydis (right, underlined) where the homologs of Ald2 and Ald3 have been shown to catalyze the conversion of indole-3-acetaldehyde to indole-3-acetic acid.
Paper: Aberrant Synthesis of Indole-3-Acetic Acid in Saccharomyces cerevisiae Triggers Morphogenic Transition, a Virulence Trait of Pathogenic Fungi. Reeta Prusty Rao, et al. Genetics. 2010 May;185(1):211-220. PMC2870956, F1
Pathway figure: F igure  1.—
